UDP-D-xylose + [Protein]-L-serine <=> UDP + G00154
KEGG reaction R05925

Equation
UDP-D-xylose + [Protein]-L-serine <=> UDP + G00154

Compounds
  [Protein]-L-serine (C02189, C4H6N2O3R2)

Pathways
  Glycosaminoglycan biosynthesis - chondroitin sulfate / dermatan sulfate (map00532)
  Glycosaminoglycan biosynthesis - heparan sulfate / heparin (map00534)
  Metabolic pathways (map01100)

Modules
  Glycosaminoglycan biosynthesis, linkage tetrasaccharide (M00057)

Enzymes
  protein xylosyltransferase (EC 2.4.2.26)
  EGF-domain serine xylosyltransferase (EC 2.4.2.63)

Orthologs
  protein xylosyltransferase (XYLT, K00771): human XYLT1, XYLT2

Cross-references
  RHEA: 50195 62019
